Source: MetaCyc pathway diagram

Processes:
1. NADP+ + H2 <=> H+ + NADPH
   catalysed by: hydrogenase (HydD, HydA) (needs or is activated by FAD); NADP-dependent hydrogenase (HndC, HndA, HndB, HndD)

This is the pathway hydrogen oxidation III (anaerobic, NADP)

Identifier: PWY-6512
